uncharacterized protein
KEGG ortholog K07096
